Organism: Rickettsia rickettsii (strain Iowa)

Sub-pathway: D-alanine from L-alanine
Step 1 of 1: Alanine racemase, gene alr (RrIowa_0162), UniProt B0BW55, EC 5.1.1.1
  L-alanine = D-alanine [RHEA:20249]
  Cofactors: pyridoxal 5'-phosphate
  Function: Catalyzes the interconversion of L-alanine and D-alanine. May also act on other amino acids.
  Evidence for the pathway: by sequence model

Pathway: D-alanine biosynthesis (amino-acid biosynthesis) in Rickettsia rickettsii (strain Iowa).
